A biosynthetic gene cluster
Organism: Kluyveromyces lactis (NCBI taxon 28985)
Biosynthetic class: other
Locus: NC_006039.1, positions 1709494-1717470
Annotation: completeness unknown, quality questionable.

Genes, in cluster order
KLLA0_C19184g (XP_453056.1; 480 aa, + strand): uncharacterized protein
KLLA0_C19206g (XP_453057.1; 511 aa, + strand): uncharacterized protein. predicted role: biosynthetic, additional; domains p450
KLLA0_C19228g (XP_453058.1; 591 aa, + strand): uncharacterized protein
KLLA0_C19250g (XP_453059.1; 460 aa, + strand): uncharacterized protein

References: PMID 30297402

This cluster makes pulcherrimin (MIBiG BGC0001989).

Compounds
pulcherrimin: C12H22Fe2N2O4+2, 370.0278 Da; SMILES CC(C)CC1=C([N+](=C(C(=[N+]1O)O)CC(C)C)O)O.[Fe].[Fe]; database ids pubchem:70698372